Relations of Homo sapiens H2AZ2 in Comparative Toxicogenomics Database, through Pathway Commons
Gene-to-gene relations here were derived automatically, often by joining two papers through a shared chemical. They need not mean that one gene acts on the other.

H2AZ2 has its expression controlled by INS [PMID 28628672].
H2AZ2 is affected by (+)-catechin [PMID 24763279]; 17beta-estradiol [PMID 17404688, 22574217]; 3-isobutyl-1-methyl-7H-xanthine [PMID 28628672]; 4,4'-sulfonyldiphenol [PMID 34186270]; Bisphenol B [PMID 34186270]; Copper [PMID 20971185]; Enterolactone [PMID 19167446]; N(alpha)-methyl-L-tryptophan [PMID 31054353]; N-methyl-4-phenylpyridinium [PMID 24675778, 26558463]; azathioprine [PMID 22623647]; benzo[a]pyrene [PMID 20127859, 21632981, 27901495]; bisphenol A [PMID 25181051, 30903817, 34186270]; bisphenol F [PMID 28628672]; butanal [PMID 26079696]; cadmium atom [PMID 35301059]; carbamazepine [PMID 25979313]; cobalt dichloride [PMID 19320972]; copper(II) sulfate [PMID 19549813]; coumestrol [PMID 19167446]; cyclosporin A [PMID 20106945, 25562108, 27989131]; deguelin [PMID 33512557]; dexamethasone [PMID 28628672]; diallyl trisulfide [PMID 34995734]; dicrotophos [PMID 28302478]; diethyl maleate [PMID 33545341].
H2AZ2 is affected by disodium selenite [PMID 18175754]; folic acid [PMID 21867686]; indometacin [PMID 28628672]; ivermectin [PMID 32959892]; methylmercury chloride [PMID 28001369]; methylparaben [PMID 31745603]; picoxystrobin [PMID 33512557]; progesterone [PMID 17404688]; ribonucleotide; rigosertib [PMID 22351695]; sodium arsenite [PMID 28595984, 34032870]; sunitinib [PMID 31533062]; tert-butyl hydroperoxide [PMID 15336504]; valproic acid [PMID 23179753, 25979313, 27188386, 29154799]; zinc sulfate [PMID 12756304].